A biochemical reaction

Equation:
ATP + L-Methionine + tRNA(Met) <=> AMP + Diphosphate + L-Methionyl-tRNA

Compounds:
- ATP (C00002, C10H16N5O13P3)
- Diphosphate (C00013, H4P2O7)
- AMP (C00020, C10H14N5O7P)
- L-Methionine (C00073, C5H11NO2S)
- tRNA(Met) (C01647)
- L-Methionyl-tRNA (C02430, C20H30N6O11PSR(C5H8O6PR)n)

Substrate-product pairs:
- tRNA(Met) / L-Methionyl-tRNA (RC00055)
- L-Methionine / L-Methionyl-tRNA (RC00523)

Pathways:
- Aminoacyl-tRNA biosynthesis (map00970)

This reaction is L-methionine:tRNAMet ligase (AMP-forming).
KEGG reaction R03659

Enzymes:
- methionine---tRNA ligase (EC 6.1.1.10)

Orthologs:
- methionyl-tRNA synthetase (MARS, metG, K01874): human MARS1, MARS2; budding yeast MSM1, MES1; Arabidopsis OVA1, AT4G13780; E. coli metG

Cross-references:
- RHEA: 13484
